Glutathione
Bos taurus, Comparative Toxicogenomics Database, MeSH D005978

Glutathione binds to protein modified form:
- ALB (PMID 12032148)

Interactions in context:
- Glutathione inhibits the reaction [[Acrolein affects the metabolism of ALB protein] which results in decreased activity of GAPDH protein] (PMID 12032148)
- Glutathione inhibits the reaction [Acrolein results in increased metabolism of ALB protein] (PMID 23220588)
- Glutathione inhibits the reaction [ANFT binds to ALB protein] (PMID 2121382)
- Glutathione inhibits the reaction [apalutamide binds to ALB protein] (PMID 31538772)
- Glutathione inhibits the reaction [chloroacetaldehyde results in increased metabolism of ALB protein] (PMID 23220588)
- [GGT1 protein results in increased metabolism of [acetaminophen cysteine co-treated with Glutathione]] which results in increased abundance of gamma-glutamylcysteinylacetominophen (PMID 15629191)
- GSTM1 protein affects the metabolism of Glutathione (PMID 10973735)
- Glutathione inhibits the reaction [3,3',4,5'-tetrahydroxystilbene results in increased expression of HMOX1 protein] (PMID 16243536)
- Glutathione inhibits the reaction [15-deoxy-delta(12,14)-prostaglandin J2 inhibits the reaction [IL6 protein results in increased expression of ICAM1 mRNA]] (PMID 16413037)
- Glutathione inhibits the reaction [15-deoxy-delta(12,14)-prostaglandin J2 inhibits the reaction [IL6 protein results in increased phosphorylation of STAT3 protein]] (PMID 16413037)
- Glutathione inhibits the reaction [[LPO protein co-treated with Hydrogen Peroxide] results in increased oxidation of Albuterol] (PMID 19462961)
- Glutathione inhibits the reaction [[LPO protein co-treated with Hydrogen Peroxide] results in increased oxidation of Fenoterol] (PMID 19462961)
- Glutathione promotes the reaction [[[LPO protein co-treated with Hydrogen Peroxide] results in increased oxidation of Acrylonitrile] which results in increased chemical synthesis of Cyanides] (PMID 19825401)
- Glutathione inhibits the reaction [4-hydroxy-2-nonenal affects the metabolism of P4HB protein] (PMID 16097806)

Effects on cell and tissue processes:
- [Lipopolysaccharides affects glutathione biosynthetic process] which results in decreased abundance of Glutathione, in Mammary Glands, Animal, Epithelial Cells, Cell Line, Transformed (PMID 32191445)
- lixisenatide inhibits the reaction [[Lipopolysaccharides affects glutathione biosynthetic process] which results in decreased abundance of Glutathione], in Mammary Glands, Animal, Epithelial Cells, Cell Line, Transformed (PMID 32191445)
- astaxanthine inhibits the reaction [[lipopolysaccharide, E coli O55-B5 affects glutathione metabolic process] which results in decreased abundance of Glutathione], in Mammary Glands, Animal, Epithelial Cells, Cells, Cultured (PMID 32770857)
- [lipopolysaccharide, E coli O55-B5 affects glutathione metabolic process] which results in decreased abundance of Glutathione, in Mammary Glands, Animal, Epithelial Cells, Cells, Cultured (PMID 32770857)
